Reaction: O2 + Syringaldazine <-> 2 H2O + Oxidized syringaldazine (SABIO-RK) (part 1 of 2)

Alkalihalobacillus ligniniphilus: laccase (EC 1.10.3.2).
  - Syringaldazine + O2 => H2O + Oxidized syringaldazine; cofactor Cu2+; rate law Michaelis-Menten; recombinant; pH 4, 25 °C; Vmax 0.00024 M s^-1, concentration(unknown compound) 1.66e-06 M, kcat 145.2 s^-1, Km(Syringaldazine) 0.00024 M, concentration(Cu2+) 0.005 M, kcat/Km(Syringaldazine) 5.964e+05 M^-1 s^-1
Aquifex aeolicus: laccase (EC 1.10.3.2).
  - Syringaldazine + O2 => H2O + Oxidized syringaldazine
Aquifex aeolicus: laccase (EC 1.10.3.2), sufI (O67206). Source: A robust metallo-oxidase from the hyperthermophilic bacterium Aquifex aeolicus (PMID 17451433).
  - O2 + Syringaldazine => H2O + Oxidized syringaldazine; rate law Michaelis-Menten; recombinant; pH 7, 40 °C; Km(Syringaldazine) 3.8e-05 ± 5e-06 M, concentration(Syringaldazine) 1e-06 to 0.0001 M, kcat 0.4833 ± 0.06667 s^-1, kcat/Km(Syringaldazine) 1.333e+04 M^-1 s^-1
  - Syringaldazine + O2 => H2O + Oxidized syringaldazine; cofactor Cu2+; rate law Michaelis-Menten; recombinant; pH 7, 40 °C; kcat/Km(Syringaldazine) 2.833e+04 M^-1 s^-1, concentration(Cu2+) 0.0001 M, concentration(Syringaldazine) 1e-06 to 0.0001 M, kcat 0.55 ± 0.1 s^-1, Km(Syringaldazine) 2e-05 ± 3e-06 M
  - O2 + Syringaldazine => H2O + Oxidized syringaldazine
  - O2 + Syringaldazine => Oxidized syringaldazine + H2O; cofactor Cu2+
Bacillus licheniformis: laccase (EC 1.10.3.2).
  - O2 + Syringaldazine => H2O + Oxidized syringaldazine; cofactor Cu2+; rate law Michaelis-Menten; recombinant; pH 7, 25 °C; Km(Syringaldazine) 4.06e-06 ± 4.9e-07 M, concentration(Syringaldazine) 1.5e-07 to 2e-05 M, kcat 1.99 ± 0.09 s^-1
  - O2 + Syringaldazine => H2O + Oxidized syringaldazine; cofactor Cu2+
  - O2 + Syringaldazine => Oxidized syringaldazine + H2O; inhibited by Azide; cofactor Cu2+
  - Syringaldazine + O2 => Oxidized syringaldazine + H2O; inhibited by Azide; cofactor Cu2+
  - O2 + Syringaldazine => H2O + Oxidized syringaldazine; inhibited by Ethylenediaminetetraacetic acid; cofactor Cu2+
  - Syringaldazine + O2 => H2O + Oxidized syringaldazine; inhibited by NaCl; cofactor Cu2+
  - O2 + Syringaldazine => Oxidized syringaldazine + H2O; inhibited by NaCl; cofactor Cu2+
  - Syringaldazine + O2 => Oxidized syringaldazine + H2O; cofactor Cu2+
Bacillus licheniformis: laccase (EC 1.10.3.2). Source: CotA laccase, a novel aflatoxin oxidase from Bacillus licheniformis, transforms aflatoxin B1 to aflatoxin Q1 and epi-aflatoxin Q1 (PMID 32387986).
  - Syringaldazine + O2 => H2O + Oxidized syringaldazine; rate law Michaelis-Menten; recombinant; pH 6.8, 22 °C; concentration(Syringaldazine) 1e-06 to 0.0001 M, Km(Syringaldazine) 8.3e-06 M, kcat 2.7 s^-1
Bacillus licheniformis: laccase (EC 1.10.3.2), A0A0A6ZHX8. Source: Rational design toward developing a more efficient laccase: Catalytic efficiency and selectivity (PMID 29425870).
  - Syringaldazine + O2 => Oxidized syringaldazine + H2O; rate law Michaelis-Menten; recombinant; pH 7, 25 °C; Km(Syringaldazine) 4.3e-06 ± 2e-07 M, kcat 100 s^-1, kcat/Km(Syringaldazine) 2.32e+07 M^-1 s^-1
Bacillus licheniformis: laccase (EC 1.10.3.2), cotA (H8WGE4). Source: Cloning and expression of thermo-alkali-stable laccase of Bacillus licheniformis in Pichia pastoris and its characterization (PMID 23500563).
  - O2 + Syringaldazine => Oxidized syringaldazine + H2O; cofactor Cu2+; recombinant; pH 6.2, 30 °C; concentration(Syringaldazine) 5e-06 to 0.0001 M, kcat 3.3 s^-1, Km(Syringaldazine) 4.1e-06 M
Bacillus licheniformis: laccase (EC 1.10.3.2), cotA (Q65MU7). Source: Cloning and characterization of a new laccase from Bacillus licheniformis catalyzing dimerization of phenolic acids (PMID 18330561).
  - O2 + Syringaldazine => Oxidized syringaldazine + H2O; cofactor Cu2+; rate law Michaelis-Menten; recombinant; pH 7, 22 °C; concentration(Syringaldazine) 1.25e-06 to 5e-05 M, kcat 100 s^-1, Km(Syringaldazine) 4.3e-06 ± 2e-07 M
Bacillus pumilus: laccase (EC 1.10.3.2). Source: Bacillus pumilus laccase: a heat stable enzyme with a wide substrate spectrum (PMID 21266052).
  - Syringaldazine + O2 => Oxidized syringaldazine + H2O; cofactor Cu2+; recombinant; pH 7, 25 °C; concentration(Syringaldazine) 4e-08 to 0.00125 M, kcat 66 ± 1.5 s^-1
  - O2 + Syringaldazine => Oxidized syringaldazine + H2O; cofactor Cu2+; recombinant; pH 6.5, 25 °C; concentration(Syringaldazine) 6e-06 to 7.8e-05 M, kcat 4.9 s^-1
Bacillus pumilus: laccase (EC 1.10.3.2). Source: Bilirubin oxidase from Bacillus pumilus: a promising enzyme for the elaboration of efficient cathodes in biofuel cells (PMID 22410485).
  - O2 + Syringaldazine => Oxidized syringaldazine + H2O; rate law Michaelis-Menten; recombinant; pH 6.2, 37 °C; Km(Syringaldazine) 4.5e-05 M, kcat 116 s^-1, concentration(Syringaldazine) 2.5e-06 to 0.0003 M
Bacillus pumilus: laccase (EC 1.10.3.2), A0A0G2QNK1. Source: Rational design toward developing a more efficient laccase: Catalytic efficiency and selectivity (PMID 29425870).
  - O2 + Syringaldazine => Oxidized syringaldazine + H2O; rate law Michaelis-Menten; recombinant; pH 7, 25 °C; kcat 66 ± 1.5 s^-1
Bacillus sp.: laccase (EC 1.10.3.2).
  - O2 + Syringaldazine => Oxidized syringaldazine + H2O; cofactor Cu2+; rate law Michaelis-Menten; pH 8, 22 °C; Km(Syringaldazine) 3.7e-06 M, Vmax 1.667e-11 mol/s, concentration(Syringaldazine) 0 to 9e-05 M, kcat/Km(Syringaldazine) 1.378e+07 M^-1 s^-1, kcat 51 s^-1
Bacillus sp.: laccase (EC 1.10.3.2), A0A1L2YVJ3. Source: A non-blue laccase of Bacillus sp. GZB displays manganese-oxidase activity: A study of laccase characterization, Mn(II) oxidation and prediction of Mn(II) oxidation mechanism (PMID 32443277).
  - Syringaldazine + O2 => H2O + Oxidized syringaldazine; cofactor Cu2+; rate law Michaelis-Menten; recombinant; pH 6.8, 50 °C; Km(Syringaldazine) 1.58e-05 M, concentration(Syringaldazine) 5e-06 to 7e-05 M, concentration(unknown compound) 0.00021 mg/ml, kcat 22.8 s^-1
Bacillus sp. HR03: laccase (EC 1.10.3.2), cotA (B9W2C5). Source: Enhanced expression of a recombinant bacterial laccase at low temperature and microaerobic conditions: purification and biochemical characterization (PMID 20473548).
  - Syringaldazine + O2 => H2O + Oxidized syringaldazine; cofactor Cu2+; rate law Michaelis-Menten; recombinant; pH 7, 22 °C; kcat/Km(Syringaldazine) 4e+06 M^-1 s^-1, Km(Syringaldazine) 5e-06 M, concentration(Syringaldazine) 5e-07 to 0.0001 M, kcat 20 s^-1
Bacillus sp. HR03: laccase (EC 1.10.3.2), cotA (B9W2C5). Source: Enhancement of a bacterial laccase thermostability through directed mutagenesis of a surface loop (PMID 22112616).
  - O2 + Syringaldazine => Oxidized syringaldazine + H2O; rate law Michaelis-Menten; recombinant; pH 7, 22 °C; kcat 20 ± 1 s^-1, concentration(Syringaldazine) 0 to 1.5e-05 M, Km(Syringaldazine) 0.004 ± 0.0002 mg/ml, kcat/Km(Syringaldazine) 5000 l g^-1 s^-1
  - O2 + Syringaldazine => Oxidized syringaldazine + H2O
  - Syringaldazine + O2 => H2O + Oxidized syringaldazine
Bacillus sp. HR03: laccase (EC 1.10.3.2), cotA (B9W2C5). Source: An efficient in vitro refolding of recombinant bacterial laccase in Escherichia coli (PMID 23608500).
  - O2 + Syringaldazine => H2O + Oxidized syringaldazine; cofactor Cu2+; rate law Michaelis-Menten; recombinant; pH 7; kcat 80 s^-1, concentration(Syringaldazine) 0 to 9e-06 M, Km(Syringaldazine) 4.7e-06 M
  - Syringaldazine + O2 => Oxidized syringaldazine + H2O; cofactor Cu2+; rate law Michaelis-Menten; recombinant; pH 7; Km(Syringaldazine) 5.3e-06 M, concentration(Syringaldazine) 0 to 9e-06 M, kcat 56 s^-1
Bacillus sp. HR03: laccase (EC 1.10.3.2), cotA (B9W2C5). Source: Enhancement of catalysis and functional expression of a bacterial laccase by single amino acid replacement (PMID 23707861).
  - Syringaldazine + O2 => H2O + Oxidized syringaldazine; cofactor Cu2+; rate law Michaelis-Menten; recombinant; pH 7, 22 °C; Km(Syringaldazine) 0.01 ± 0.0005 M, kcat/Km(Syringaldazine) 2360 M^-1 s^-1, kcat 23.6 ± 1 s^-1
  - O2 + Syringaldazine => Oxidized syringaldazine + H2O; cofactor Cu2+
  - Syringaldazine + O2 => Oxidized syringaldazine + H2O; cofactor Cu2+
  - O2 + Syringaldazine => H2O + Oxidized syringaldazine; cofactor Cu2+
Bacillus sp. HR03: laccase (EC 1.10.3.2), cotA (B9W2C5). Source: Catalytic activation of Bacillus laccase after temperature treatment: Structural & biochemical characterization (PMID 29233715).
  - O2 + Syringaldazine => Oxidized syringaldazine + H2O; rate law Michaelis-Menten; recombinant; pH 7, 22 °C; concentration(Syringaldazine) 0 to 1.5e-05 M, kcat 20 s^-1, Km(Syringaldazine) 5e-06 M
  - Syringaldazine + O2 => H2O + Oxidized syringaldazine; rate law Michaelis-Menten; recombinant; pH 7, 22 °C; Km(Syringaldazine) 5e-06 M, concentration(Syringaldazine) 0 to 1.5e-05 M, kcat 50 s^-1
Bacillus sp. HR03: laccase (EC 1.10.3.2), cotA (B9W2C5). Source: Rational design toward developing a more efficient laccase: Catalytic efficiency and selectivity (PMID 29425870).
  - Syringaldazine + O2 => Oxidized syringaldazine + H2O; rate law Michaelis-Menten; recombinant; pH 7, 25 °C; kcat 15.7 ± 0.8 s^-1, Km(Syringaldazine) 6.7e-06 ± 3e-07 M, kcat/Km(Syringaldazine) 2.34e+06 M^-1 s^-1
  - O2 + Syringaldazine => Oxidized syringaldazine + H2O
  - O2 + Syringaldazine => H2O + Oxidized syringaldazine
  - Syringaldazine + O2 => Oxidized syringaldazine + H2O
Bacillus sp. LS03: laccase (EC 1.10.3.2), H8WGE3. Source: Enhanced catalytic efficiency of CotA-laccase by DNA shuffling (PMID 31142180).
  - Syringaldazine + O2 => H2O + Oxidized syringaldazine; cofactor Cu2+; rate law Michaelis-Menten; recombinant; pH 6.6, 37 °C; kcat/Km(Syringaldazine) 2.54e+05 M^-1 s^-1, Km(Syringaldazine) 2.48e-05 ± 3.4e-06 M, kcat 6.3 ± 0.9 s^-1
  - O2 + Syringaldazine => H2O + Oxidized syringaldazine; cofactor Cu2+
Bacillus sp. SL-1: laccase (EC 1.10.3.2), A0A165W3F6. Source: A strategy for soluble overexpression and biochemical characterization of halo-thermotolerant Bacillus laccase in modified E. coli (PMID 27059481).
  - Syringaldazine + O2 => Oxidized syringaldazine + H2O; cofactor Cu2+; rate law Michaelis-Menten; recombinant; pH 6.5, 37 °C; Km(Syringaldazine) 1.96e-05 M, kcat 24 s^-1
Bacillus subtilis: laccase (EC 1.10.3.2), A0A348FKE9. Source: A highly stable laccase from Bacillus subtilis strain R5: gene cloning and characterization (PMID 30295128).
  - O2 + Syringaldazine => Oxidized syringaldazine + H2O; cofactor Cu2+; rate law Michaelis-Menten; recombinant; pH 7, 55 °C; Vmax 0.0001932 mol s^-1 g^-1, kcat 5.033 s^-1, concentration(Syringaldazine) 0 to 4e-05 M, kcat/Km(Syringaldazine) 3.93e+05 M^-1 s^-1, Km(Syringaldazine) 1.272e-05 M
Bacillus subtilis: laccase (EC 1.10.3.2), H8WGE2.
  - Syringaldazine + O2 => H2O + Oxidized syringaldazine; cofactor Cu2+; rate law Michaelis-Menten; recombinant; pH 6.2, 30 °C; kcat 6.9 ± 0.6 s^-1, Km(Syringaldazine) 1.27e-05 ± 2.6e-06 M, concentration(Syringaldazine) 5e-06 to 0.0001 M
Bacillus subtilis: laccase (EC 1.10.3.2), H8WGE7. Source: Expression of CotA laccase in Pichia pastoris and its electrocatalytic sensing application for hydrogen peroxide (PMID 26062535).
  - Syringaldazine + O2 => H2O + Oxidized syringaldazine; cofactor Cu2+; rate law Michaelis-Menten; recombinant; pH 6.6, 37 °C; Km(Syringaldazine) 2.4e-05 ± 2e-06 M, kcat 7.6 ± 1.5 s^-1, concentration(Syringaldazine) 5e-06 to 0.0001 M
Bacillus subtilis: laccase (EC 1.10.3.2), cotA (P07788). Source: Molecular and biochemical characterization of a highly stable bacterial laccase that occurs as a structural component of the Bacillus subtilis endospore coat (PMID 11884407).
  - O2 + Syringaldazine => Oxidized syringaldazine + H2O; tissue spore; cofactor Cu2+; rate law Michaelis-Menten; recombinant; pH 6, 37 °C; Km(Syringaldazine) 2.6e-05 ± 2e-06 M, concentration(Syringaldazine) 1e-06 to 0.0001 M, kcat 3.7 ± 0.1 s^-1, Vmax 6.667e-05 ± 1.667e-05 mol s^-1 g^-1, concentration(unknown compound) 1e-07 g
Bacillus subtilis: laccase (EC 1.10.3.2), cotA (P07788). Source: Perturbations of the T1 copper site in the CotA laccase from Bacillus subtilis: structural, biochemical, enzymatic and stability studies (PMID 16680453).
  - O2 + Syringaldazine => Oxidized syringaldazine + H2O; rate law Michaelis-Menten; pH 7, 37 °C; Km(Syringaldazine) 1e-05 ± 1e-06 M, concentration(Syringaldazine) 1e-06 to 0.0001 M, kcat 18.4 ± 0.4 s^-1
  - O2 + Syringaldazine => Oxidized syringaldazine + H2O
Bacillus subtilis: laccase (EC 1.10.3.2), cotA (P07788). Source: Copper incorporation into recombinant CotA laccase from Bacillus subtilis: characterization of fully copper loaded enzymes (PMID 17957391).
  - O2 + Syringaldazine => H2O + Oxidized syringaldazine; tissue spore; rate law Michaelis-Menten; recombinant; pH 7, 37 °C; concentration(unknown compound) 0.3 mg/ml, kcat 0.4 ± 0 s^-1, concentration(Syringaldazine) 0 to 0.001 M, Km(Syringaldazine) 1.6e-05 ± 1e-06 M
  - O2 + Syringaldazine => H2O + Oxidized syringaldazine; tissue spore; rate law Michaelis-Menten; recombinant; pH 7, 37 °C; concentration(Syringaldazine) 0 to 0.001 M, Km(Syringaldazine) 2.2e-05 ± 3e-06 M, kcat 85 ± 7 s^-1, concentration(unknown compound) 0.3 mg/ml
  - O2 + Syringaldazine => H2O + Oxidized syringaldazine; tissue spore; rate law Michaelis-Menten; recombinant; pH 7, 37 °C; concentration(Syringaldazine) 0 to 0.001 M, kcat 67 ± 5 s^-1, concentration(unknown compound) 0.3 mg/ml, Km(Syringaldazine) 1.7e-05 ± 2e-06 M
  - O2 + Syringaldazine => Oxidized syringaldazine + H2O; tissue spore; rate law Michaelis-Menten; recombinant; pH 7, 37 °C; Km(Syringaldazine) 1e-05 ± 2e-06 M, concentration(Syringaldazine) 0 to 0.001 M, concentration(unknown compound) 0.3 mg/ml, kcat 74 ± 9 s^-1
  - Syringaldazine + O2 => H2O + Oxidized syringaldazine; tissue spore; rate law Michaelis-Menten; recombinant; pH 7, 37 °C; concentration(Syringaldazine) 0 to 0.001 M, kcat 80 ± 4 s^-1, concentration(unknown compound) 0.3 mg/ml, Km(Syringaldazine) 1.8e-05 ± 3e-06 M
Bacillus subtilis: laccase (EC 1.10.3.2), cotA (P07788). Source: Insight into stability of CotA laccase from the spore coat of Bacillus subtilis (PMID 18031270).
  - Syringaldazine + O2 => H2O + Oxidized syringaldazine; cofactor Cu2+; rate law Michaelis-Menten; pH 7, 37 °C; Km(Syringaldazine) 1e-05 ± 1e-06 M, kcat 18.4 ± 0.4 s^-1, concentration(Syringaldazine) 1e-06 to 0.0001 M
  - Syringaldazine + O2 => H2O + Oxidized syringaldazine; cofactor Cu2+
  - O2 + Syringaldazine => Oxidized syringaldazine + H2O; cofactor Cu2+
Bacillus subtilis: laccase (EC 1.10.3.2), cotA (P07788). Source: Proximal mutations at the type 1 copper site of CotA laccase: spectroscopic, redox, kinetic and structural characterization of I494A and L386A mutants (PMID 18307408).
  - O2 + Syringaldazine => Oxidized syringaldazine + H2O; cofactor Cu2+; rate law Michaelis-Menten; recombinant; pH 7, 37 °C; kcat 80 ± 4 s^-1, Km(Syringaldazine) 1.8e-05 ± 3e-06 M, kcat/Km(Syringaldazine) 4.4e+06 M^-1 s^-1, concentration(Syringaldazine) 1e-06 to 0.0001 M
  - Syringaldazine + O2 => Oxidized syringaldazine + H2O; cofactor Cu2+
  - O2 + Syringaldazine => Oxidized syringaldazine + H2O; cofactor Cu2+
Bacillus subtilis: laccase (EC 1.10.3.2), cotA (P07788). Source: Narrowing laccase substrate specificity using active site saturation mutagenesis (PMID 19275532).
  - Syringaldazine + O2 => Oxidized syringaldazine + H2O; tissue spore; cofactor Cu2+; rate law Michaelis-Menten; recombinant; pH 6, 25 °C; concentration(Syringaldazine) 1e-06 to 0.0001 M, Km(Syringaldazine) 3.7e-05 ± 2e-06 M, kcat 169 ± 2.8 s^-1
  - Syringaldazine + O2 => Oxidized syringaldazine + H2O; tissue spore; cofactor Cu2+
Bacillus subtilis: laccase (EC 1.10.3.2), cotA (P07788). Source: Directed evolution of CotA laccase for increased substrate specificity using Bacillus subtilis spores (PMID 20551082).
  - O2 + Syringaldazine => H2O + Oxidized syringaldazine; tissue spore; cofactor Cu2+; recombinant; pH 6, 22 °C; Km(Syringaldazine) 1.54e-05 ± 2.1e-06 M, concentration(Cu2+) 0.00025 M, concentration(Syringaldazine) 1e-06 to 0.00015 M
  - Syringaldazine + O2 => Oxidized syringaldazine + H2O; tissue spore; cofactor Cu2+
Bacillus subtilis: laccase (EC 1.10.3.2), cotA (P07788). Source: The removal of a disulfide bridge in CotA-laccase changes the slower motion dynamics involved in copper binding but has no effect on the thermodynamic stability (PMID 21369750).
  - Syringaldazine + O2 => H2O + Oxidized syringaldazine; pH 7, 37 °C; concentration(Syringaldazine) 1e-06 to 0.0001 M, Km(Syringaldazine) 8e-06 ± 2e-06 M, kcat 79 ± 4 s^-1
  - O2 + Syringaldazine => H2O + Oxidized syringaldazine
Bacillus subtilis: laccase (EC 1.10.3.2), cotA (P07788). Source: Structural insight into the oxidation of sinapic acid by CotA laccase (PMID 25799944).
  - O2 + Syringaldazine => Oxidized syringaldazine + H2O; recombinant; pH 7, 40 °C; kcat 15 ± 1 s^-1, kcat/Km(Syringaldazine) 6.06e+05 ± 4.9e+04 M^-1 s^-1, Km(Syringaldazine) 2.6e-05 ± 5e-06 M
  - Syringaldazine + O2 => Oxidized syringaldazine + H2O
Bacillus subtilis: laccase (EC 1.10.3.2), cotA (P07788). Source: Crystal structure of CotA laccase complexed with 2,2-azinobis-(3-ethylbenzothiazoline-6-sulfonate) at a novel binding site (PMID 27050268).
  - Syringaldazine + O2 => Oxidized syringaldazine + H2O; recombinant; pH 7, 40 °C; kcat 15.48 ± 1.41 s^-1, kcat/Km(Syringaldazine) 6.1e+05 ± 5e+04 M^-1 s^-1, Km(Syringaldazine) 2.578e-05 ± 4.54e-06 M
  - Syringaldazine + O2 => Oxidized syringaldazine + H2O
  - O2 + Syringaldazine => H2O + Oxidized syringaldazine
  - O2 + Syringaldazine => Oxidized syringaldazine + H2O
Bacillus subtilis: laccase (EC 1.10.3.2), cotA (P07788). Source: Rational design toward developing a more efficient laccase: Catalytic efficiency and selectivity (PMID 29425870).
  - Syringaldazine + O2 => H2O + Oxidized syringaldazine; rate law Michaelis-Menten; recombinant; pH 7, 25 °C; kcat/Km(Syringaldazine) 4.4e+06 M^-1 s^-1, Km(Syringaldazine) 1.8e-05 ± 3e-06 M, kcat 80 ± 4 s^-1
Bacteroides thetaiotaomicron: laccase (EC 1.10.3.2), pgeF (Q89ZI8). Source: Novel polyphenol oxidase mined from a metagenome expression library of bovine rumen: biochemical properties, structural analysis, and phylogenetic relationships (PMID 16740638).
  - O2 + Syringaldazine => Oxidized syringaldazine + H2O; rate law Michaelis-Menten; recombinant; pH 4.5, 40 °C; Km(Syringaldazine) 8.3e-07 M, kcat 555 s^-1, concentration(Syringaldazine) 0 to 0.001 M, concentration(unknown compound) 1.4e-08 M, kcat/Km(Syringaldazine) 6.683e+07 M^-1 s^-1
Campylobacter jejuni: laccase (EC 1.10.3.2), A0A0H3PBA4. Source: Crystal structure of the multicopper oxidase from the pathogenic bacterium Campylobacter jejuni CGUG11284: characterization of a metallo-oxidase (PMID 22127520).
  - Syringaldazine + O2 => Oxidized syringaldazine + H2O; rate law Michaelis-Menten; recombinant; pH 8, 37 °C; Km(Syringaldazine) 3.5e-05 ± 2e-06 M, kcat/Km(Syringaldazine) 4833 M^-1 s^-1, concentration(Syringaldazine) 1e-06 to 0.0001 M, kcat 0.1667 ± 0.001667 s^-1
Corynebacterium glutamicum: laccase (EC 1.10.3.2), Cgl2967 (Q8NLH5). Source: Expanding the laccase- toolbox: a laccase from Corynebacterium glutamicum with phenol coupling and cuprous oxidase activity (PMID 24910971).
  - Syringaldazine + O2 => Oxidized syringaldazine + H2O; cofactor Cu2+; rate law Michaelis-Menten; recombinant; pH 7.5, 25 °C; concentration(Syringaldazine) 1e-06 to 5e-05 M, Km(Syringaldazine) 0.0001 M, kcat/Km(Syringaldazine) 2097 M^-1 s^-1, kcat 0.22 s^-1
Escherichia coli: laccase (EC 1.10.3.2), pgeF (P33644). Source: Novel polyphenol oxidase mined from a metagenome expression library of bovine rumen: biochemical properties, structural analysis, and phylogenetic relationships (PMID 16740638).
  - Syringaldazine + O2 => H2O + Oxidized syringaldazine; rate law Michaelis-Menten; recombinant; pH 4.5, 40 °C; concentration(unknown compound) 1.4e-08 M, Km(Syringaldazine) 1.1e-06 M, kcat 362 s^-1, concentration(Syringaldazine) 0 to 0.001 M, kcat/Km(Syringaldazine) 3.292e+08 M^-1 s^-1
Escherichia coli: laccase (EC 1.10.3.2), cueO (P36649). Source: Oxidation of phenolate siderophores by the multicopper oxidase encoded by the Escherichia coli yacK gene (PMID 11466290).
  - Syringaldazine + O2 => Oxidized syringaldazine + H2O; cofactor Cu2+; recombinant; pH 5, 40 °C; concentration(Cu2+) 0.001 M, concentration(Syringaldazine) 1e-05 to 9e-05 M, Km(Syringaldazine) 2e-05 M, Vmax 1.967e-05 mol s^-1 g^-1
Galerina sp. DSM 22662: laccase (EC 1.10.3.2), P86351.
  - Syringaldazine + O2 => Oxidized syringaldazine + H2O; cofactor Cu2+; rate law Michaelis-Menten; pH 3, 25 °C; Km(Syringaldazine) 8e-07 M, kcat 1.51 s^-1, kcat/Km(Syringaldazine) 1.888e+06 M^-1 s^-1, concentration(Syringaldazine) 1e-07 to 2.5e-05 M